Reaction: alpha-D-ribulose (MNXM1371691) [side 1] + H(+) (MNXM1) [side 1] + ADP (MNXM40333) [side 1] + phosphate (MNXM9) [side 1] = alpha-D-ribulose (MNXM1371691) [side 2] + ATP (MNXM3) [side 1] + H2O (WATER) [side 1]
Mass and charge balanced. Transport between compartments.
Compounds:
- alpha-D-ribulose (MNXM1371691; chebi:28552), C5H10O5, charge 0, SMILES OC[C@]1(O)OC[C@@H](O)[C@H]1O
- H(+) (MNXM1; mnx:PROTON), H, charge 1, SMILES [H+]
- ADP (MNXM40333; chebi:456216), C10H12N5O10P2, charge -3, SMILES NC1=NC=NC2=C1N=CN2[C@@H]1O[C@H](COP(=O)([O-])OP(=O)([O-])[O-])[C@@H](O)[C@H]1O
- phosphate (MNXM9; chebi:43474), HO4P, charge -2, SMILES [H]OP(=O)([O-])[O-]
- ATP (MNXM3; chebi:30616), C10H12N5O13P3, charge -4, SMILES NC1=NC=NC2=C1N=CN2[C@@H]1O[C@H](COP(=O)([O-])OP(=O)([O-])OP(=O)([O-])[O-])[C@@H](O)[C@H]1O
- H2O (WATER; mnx:WATER), H2O, charge 0, SMILES [H]O[H]

The same reaction in each source database:
- ModelSEED: H2O [inside] + ATP [inside] + D-Ribulose [outside] = ADP [inside] + Phosphate [inside] + H+ [inside] + D-Ribulose [inside]

Names: monosaccharide-transporting ATPase; 3.6.3.17-RXN.ce.metaexp.D-RIBULOSE_D-RIBULOSE; ATP phosphohydrolase (monosaccharide-importing)
EC numbers: 3.6.3.17 (Transferred entry: 7.5.2.8)
Source identifiers: ModelSEED rxn18450
MetaNetX MNXR174770
